Potassium alum dodecahydrate (cpd30692) in ModelSEED biochemistry

Synonyms: KAl(SO4)2-12H2O

Formed in:
- Potassium alum dodecahydrate [inside] <=> Potassium alum dodecahydrate [outside] (rxn39147)